MNXR193812: reaction in the MetaNetX namespace

Reaction: S-adenosyl-L-homocysteine + Escherichia coli serotype O:52 O antigen = alpha-D-Fucf-(1->3)-[beta-D-Fucf-(1->3)-beta-6DManHep-(1->3)]n-alpha-D-GlcNAc-PP-undecaprenol + S-adenosyl-L-methionine
Not balanced or not checked.
Compounds:
- S-adenosyl-L-homocysteine (MNXM1102167; chebi:57856), C14H20N6O5S, charge 0, SMILES NC1=NC=NC2=C1N=CN2[C@@H]1O[C@H](CSCC[C@H]([NH3+])C(=O)[O-])[C@@H](O)[C@H]1O
- Escherichia coli serotype O:52 O antigen (MNXM1134143; metacycM:CPD-24309), C109H181NO44P2*, charge -2, SMILES CO[C@@H]1[C@@H](O)[C@@H](O[*]O[C@@H]2[C@@H](O)[C@H](O[C@@H]3[C@H](O)[C@H](O[C@@H]4[C@@H](O)[C@H](O[C@@H]5[C@H](O)[C@H](O[C@@H]6[C@@H](O)[C@H](O[C@@H]7[C@H](O)[C@H](O[C@H]8[C@H](O)[C@@H](CO)O[C@H](OP(=O)([O-])OP(=O)([O-])OC/C=C(/C)CC/C=C(/C)CC/C=C(/C)CC/C=C(/C)CC/C=C(/C)CC/C=C(/C)CC/C=C(/C)CC/C=C(/C)CC/C=C(\C)CC/C=C(\C)CCC=C(C)C)[C@@H]8NC(C)=O)O[C@H](CCO)[C@H]7O)O[C@H]6C(C)O)O[C@H](CCO)[C@H]5O)O[C@H]4C(C)O)O[C@H](CCO)[C@H]3O)O[C@H]2C(C)O)O[C@H]1C(C)O
- alpha-D-Fucf-(1->3)-[beta-D-Fucf-(1->3)-beta-6DManHep-(1->3)]n-alpha-D-GlcNAc-PP-undecaprenol (MNXM1134312; metacycM:E-coli-O52-O-antigen-intermediate), C108H179NO44P2*, charge -2, SMILES CC(=O)N[C@H]1[C@@H](OP(=O)([O-])OP(=O)([O-])OC/C=C(/C)CC/C=C(/C)CC/C=C(/C)CC/C=C(/C)CC/C=C(/C)CC/C=C(/C)CC/C=C(/C)CC/C=C(/C)CC/C=C(\C)CC/C=C(\C)CCC=C(C)C)O[C@H](CO)[C@@H](O)[C@@H]1O[C@@H]1O[C@H](CCO)[C@@H](O)[C@H](O[C@@H]2O[C@@H](C(C)O)[C@H](O[C@@H]3O[C@H](CCO)[C@@H](O)[C@H](O[C@@H]4O[C@@H](C(C)O)[C@H](O[C@@H]5O[C@H](CCO)[C@@H](O)[C@H](O[C@@H]6O[C@@H](C(C)O)[C@H](O[*]O[C@H]7O[C@@H](C(C)O)[C@H](O)[C@H]7O)[C@H]6O)[C@@H]5O)[C@H]4O)[C@@H]3O)[C@H]2O)[C@@H]1O
- S-adenosyl-L-methionine (MNXM1363767; chebi:59789), C15H23N6O5S, charge 1, SMILES C[S+](CC[C@H]([NH3+])C(=O)[O-])C[C@H]1O[C@@H](N2C=NC3=C2N=CN=C3N)[C@H](O)[C@@H]1O
EC numbers: 2.1.1

The same reaction in each source database:
- MetaCyc RXN-22310: S-adenosyl-L-methionine + alpha-D-Fucf-(1->3)-[beta-D-Fucf-(1->3)-beta-6DManHep-(1->3)]n-alpha-D-GlcNAc-PP-undecaprenol => S-adenosyl-L-homocysteine + Escherichia coli serotype O:52 O antigen + H+
